Relations of Homo sapiens (-)-ureidoglycolate in HumanCyc, through Pathway Commons
Pathway Commons derived these pairs by rule from the database's reactions. Any PMIDs belong to those reactions, and may not test the pair.

(-)-ureidoglycolate is produced from allantoate.